Pathway figure: Model of ET and H2O2 mediated pathways determining the compatible interaction of pear and A
Paper: Comparative Transcriptomic Analysis Reveals That Ethylene/H2O2-Mediated Hypersensitive Response and Programmed Cell Death Determine the Compatible Interaction of Sand Pear and Alternaria alternata. Hong Wang, et al. Front Plant Sci. 2017;8:195. PMC5309250, F9

Caption: Model of ET and H2O2 mediated pathways determining the compatible interaction of pear and A. alternata. When pear encounters the pathogen, ET biosynthesis (ACS, ACO) and ET signaling pathway (ERFs) are triggered and H2O2 and productions are induced. Consequently, HR and PCD occur and the successful infection is established in the susceptible genotype SC1. On the other hand, the ET biosynthesis and ET signaling pathway is repressed. The CAT activity is induced to decompose H2O2 into water and oxygen. Subsequently, the resistant response of pear to the pathogen is established in the resistant genotype CG. R, the resistant genotype CG; S, the susceptible genotype SC1; Red boxes, up-regulated expression or increased level of enzyme; green boxes, down-regulated expression or reduced level of enzyme.
